Type: small molecule
Organism: Homo sapiens

Targets:
[this small molecule] up-regulates the activity of PGS1 by chemical activation. PMID 29034233

Regulator: CDP-diacylglycerol(2-)
Identifier: CHEBI:58332